# Probable E3 ubiquitin-protein ligase MYCBP2 (gene MYCBP2, UniProt O75592, HMDBP09272, locus 13q22); also called Myc-binding protein 2, Pam/highwire/rpm-1 protein, Protein associated with Myc

Organism: Homo sapiens
Type: enzyme
EC: 2.3.2.33
Location: Nucleus
General function: Involved in protein binding
Specific function: Probable E3 ubiquitin-protein ligase which mediates ubiquitination and subsequent proteasomal degradation of target proteins. May function as a facilitator or regulator of transcriptional activation by MYC. May have a role during synaptogenesis
Domains: RCC1 (PF00415), Filamin (PF00630), PHR (PF08005)

## Associated metabolites
Adenosine monophosphate; Pyrophosphate; Adenosine triphosphate; Phosphate

## Gene Ontology
Component: ubiquitin ligase complex; protein complex; macromolecular complex; nuclear ubiquitin ligase complex; anaphase-promoting complex
Function: cation binding; protein binding; zinc ion binding; transition metal ion binding; ion binding; binding; metal ion binding
Process: regulation of mitotic metaphase/anaphase transition; regulation of mitosis; regulation of mitotic cell cycle; regulation of cell cycle; regulation of cellular process; regulation of biological process; biological regulation

## References
PMID 15489334, PMID 19608861, PMID 18669648, PMID 19690332, PMID 18691976, PMID 19369195, PMID 15302935, PMID 17081983, PMID 19413330, PMID 12168954, PMID 11042152, PMID 15057823, PMID 10048485, PMID 9689053, PMID 14559897, PMID 19398581